Pathway: Secondary metabolite biosynthesis
Organism: Paecilomyces variotii (Byssochlamys spectabilis)

Class: Secondary metabolite biosynthesis

Member: Non-reducing polyketide synthase PvBS090_009107, gene PvBS090_009107, UniProt P9WET9, EC 2.3.1.-
  6 malonyl-CoA + acetyl-CoA + 6 H(+) => naphtopyrone YWA1 + 6 CO2 + 7 CoA + H2O [RHEA:62652] PMID:33989788
  Function: Non-reducing polyketide synthase; part of the gene cluster 24 that mediates the biosynthesis of a pigment with an aromatic structure protecting the pigmented fungus from both ionizing and non-ionizing radiations based on a mechanism similar to melanin, that is, free radical quenching and spherical spatial arrangement (PubMed:33989788). Catalyzes the biosynthesis of the gamma-naphthopyrone precursor YWA1, via condensation of one acetyl-CoA starter unit with 6 malonyl-CoA units (PubMed:33989788). YWA1 is probably further processed by the additional enzymes present within the cluster 24, however these additional steps have not been characterized yet (Probable). YWA1 is not converted to DHN-melanin in Byssochlamys spectabilis since the use of the DHN-melanin pathway inhibitor pyroquilon does not result in a loss of pigmentation (PubMed:33989788).
  Evidence for the pathway: experimental (PMID:33989788)
Member: Non-reducing polyketide synthase VdtA, gene VdtA, UniProt A0A443HK81, EC 2.3.1.-
  7 malonyl-CoA + acetyl-CoA + 7 H(+) => 7,9,10-trihydroxy-3-(2-oxopropyl)-1H-benzo[g]isochromen-1-one + 7 CO2 + 8 CoA + 2 H2O [RHEA:62860] PMID:31045362
  Location: Cytoplasmic vesicle
  Evidence for the pathway: experimental (PMID:31045362, PMID:31304040)
Member: Multicopper oxidase VdtB, gene VdtB, UniProt A0A443HK79, EC 1.-.-.-
  4 semiviriditoxin + O2 => 2 (M)-viriditoxin + 2 H2O [RHEA:62884] PMID:31045362
  Location: Membrane; Single-pass membrane protein
  Evidence for the pathway: experimental (PMID:31045362, PMID:31304040)
Member: O-methyltransferase VdtC, gene VdtC, UniProt A0A443HJY8, EC 2.1.1.-
  7,9,10-trihydroxy-3-(2-oxopropyl)-1H-benzo[g]isochromen-1-one + S-adenosyl-L-methionine => 9,10-dihydroxy-7-methoxy-3-(2-oxopropyl)-1H-benzo[g]isochromen-1-one + S-adenosyl-L-homocysteine + H(+) [RHEA:62864] PMID:31045362
  Evidence for the pathway: experimental (PMID:31045362, PMID:31304040)
Member: Inactive carboxylesterase-like protein VdtD, gene VdtD, UniProt A0A443HK52
  Function: Inactive carboxylesterase-like protein; part of the gene cluster that mediates the biosynthesis of viriditoxin, one of the 'classical' secondary metabolites produced by fungi and that has antibacterial activity (PubMed:31045362, PubMed:31304040). The first step is performed by the polyketide synthase VdtA which condenses one acetyl-CoA and 6 malonyl-CoA units to form the heptaketide monomer backbone of viriditoxin (PubMed:31304040). The product of VdtA is then O-methylated on C7 by the O-methyltransferase VdtC (PubMed:31045362, PubMed:31304040). The O-methyl group is important for the stereoselective coupling of the monomers at the final step of viriditoxin biosynthesis (PubMed:31045362, PubMed:31304040). The short-chain dehydrogenase/reductase VdtF then acts as a stereospecific reductase converting the pyrone to dihydropyrone via the reduction of the C3-C4 double bond (PubMed:31045362, PubMed:31304040). The FAD-binding monooxygenase VdtE then converts the ketone group into a methyl-ester group to yield semi-viriditoxin (PubMed:31045362, PubMed:31304040). Finally, the laccase VdtB is involved in dimerization of 2 semi-viriditoxin molecules to yield the final viriditoxin (PubMed:31045362, PubMed:31304040). VdtB is responsible for the regioselective 6,6'-coupling of semi-viriditoxin, which yields (M)-viriditoxin and (P)-viriditoxin at a ratio of 1:2 (PubMed:31045362, PubMed:31304040). The non-catalytic carboxylesterase-like protein VdtD affects the stereochemistical outcome of the coupling (PubMed:31045362, PubMed:31304040). The highly reducing polyketide synthase VdtX is not involved in viriditoxin synthesis, but might possibly play a role in the production of additional metabolites not identified yet (PubMed:31045362, PubMed:31304040).
  Evidence for the pathway: experimental (PMID:31045362, PMID:31304040)
Member: FAD-binding monooxygenase VdtE, gene VdtE, UniProt A0A443HK11, EC 1.14.13.-
  9,10-dihydroxy-7-methoxy-3-(2-oxopropyl)-1H-benzo[g]isochromen-1-one + NADPH + O2 + H(+) => methyl 2-[(3S)-9,10-dihydroxy-7-methoxy-1-oxo-1H,3H,4H-naphtho[2,3-c]pyran-3-yl]acetate + NADP(+) + H2O [RHEA:62868] PMID:31045362
  (3S)-9,10-dihydroxy-7-methoxy-3-(2-oxopropyl)-1H,3H,4H-naphtho[2,3-c]pyran-1-one + NADPH + O2 + H(+) => semiviriditoxin + NADP(+) + H2O [RHEA:62872] PMID:31045362
  Cofactors: FAD
  Evidence for the pathway: experimental (PMID:31045362, PMID:31304040)
Member: Short-chain dehydrogenase/reductase VdtF, gene VdtF, UniProt A0A443HJZ3, EC 1.-.-.-
  methyl 2-[(3S)-9,10-dihydroxy-7-methoxy-1-oxo-1H,3H,4H-naphtho[2,3-c]pyran-3-yl]acetate + AH2 => semiviriditoxin + A [RHEA:62876] PMID:31045362
  9,10-dihydroxy-7-methoxy-3-(2-oxopropyl)-1H-benzo[g]isochromen-1-one + AH2 => (3S)-9,10-dihydroxy-7-methoxy-3-(2-oxopropyl)-1H,3H,4H-naphtho[2,3-c]pyran-1-one + A [RHEA:62880] PMID:31045362
  Function: Short-chain dehydrogenase/reductase; part of the gene cluster that mediates the biosynthesis of viriditoxin, one of the 'classical' secondary metabolites produced by fungi and that has antibacterial activity (PubMed:31045362, PubMed:31304040). The first step is performed by the polyketide synthase VdtA which condenses one acetyl-CoA and 6 malonyl-CoA units to form the heptaketide monomer backbone of viriditoxin (PubMed:31304040). The product of VdtA is then O-methylated on C7 by the O-methyltransferase VdtC (PubMed:31045362, PubMed:31304040). The O-methyl group is important for the stereoselective coupling of the monomers at the final step of viriditoxin biosynthesis (PubMed:31045362, PubMed:31304040). The short-chain dehydrogenase/reductase VdtF then acts as a stereospecific reductase converting the pyrone to dihydropyrone via the reduction of the C3-C4 double bond (PubMed:31045362, PubMed:31304040). The FAD-binding monooxygenase VdtE then converts the ketone group into a methyl-ester group to yield semi-viriditoxin (PubMed:31045362, PubMed:31304040). Finally, the laccase VdtB is involved in dimerization of 2 semi-viriditoxin molecules to yield the final viriditoxin (PubMed:31045362, PubMed:31304040). VdtB is responsible for the regioselective 6,6'-coupling of semi-viriditoxin, which yields (M)-viriditoxin and (P)-viriditoxin at a ratio of 1:2 (PubMed:31045362, PubMed:31304040). The non-catalytic carboxylesterase-like protein VdtD affects the stereochemistical outcome of the coupling (PubMed:31045362, PubMed:31304040). The highly reducing polyketide synthase VdtX is not involved in viriditoxin synthesis, but might possibly play a role in the production of additional metabolites not identified yet (PubMed:31045362, PubMed:31304040).
  Evidence for the pathway: experimental (PMID:31045362, PMID:31304040)
Member: Aminoacyl transferase sphA, gene sphA, UniProt A0A443I7W9, EC 2.3.1.-
  Cofactors: pyridoxal 5'-phosphate
  Function: Aminoacyl transferase; part of the gene cluster that mediates the biosynthesis of sphingofungins, bioactive molecules acting as sphingolipid inhibitors via inhibiting serine palmitoyl transferase (SPT) (PubMed:35023724). Within the pathway, sphA transfers 2-methyl-aminomalonate and 2-hydroxymethyl-aminomalonate onto the sphB product 3-hydroxyoctadeca-4,10-dienoyl-ACP to produce the precursors of sphingofungins E and F. The substrate specificity of sphA using 2-methyl-aminomalonate and 2-hydroxymethyl-aminomalonate instread of aminomalonate is responsible for the biosynthesis of sphingofungins E and F but not B and C like in Aspergillus fumigatus. The PKS sphB does not contain any putative thioesterase domain for releasing the nascent polyketide chain and it has been suggested that aminoacyl transferases can facilitate the polyketide chain release (PubMed:35023724).
  Evidence for the pathway: experimental (PMID:35023724)
